Pathway figure: Maize ZmWRKY28: a target to regulate shade avoidance response under high planting density
Paper: Maize ZmWRKY28: a target to regulate shade avoidance response under high planting density. Nishat S Islam. J Exp Bot. 2023 May 19;74(10):2937-2939. PMC10199114, F1
Candidate Homo sapiens genes, from OCR of the figure and alias matching: COP1

Caption: ZmWRKY28 connecting GA–DELLA and COP1–HY5 pathways. PhyB is activated upon sensing the high red (R) to far-red (FR) light ratio. Activated PhyB (PhyB*) blocks COP1 to degrade HY5 and induces photomorphogenesis. HY5 also blocks the GA response, thus keeping DELLA (D8) active. D8 represses ZmWRKY28 and subsequent downstream steps of the skotomophogenic pathway. In the dark, PhyB activates COP1 to degrade HY5. In the absence of Hy5, GA degrades D8. Without the D8 suppression, ZmWRKY28 activates the expression of skotomopogenic pathway genes [ZmPIF4.1 and SMALL AUXIN‐UP RNA 54 (SAUR54)], and eventually induces other hormones responsible for skotomophogenesis (i.e. auxin). Black and orange arrows indicate dark- and light-activated pathways, respectively. Plain arrows indicate direct and dashed arrows indicate indirect/speculative regulation. This figure shows only the components discussed by .
